Organism: Mus musculus
Source: CORUM
Purification: coimmunoprecipitation
Reference: PMID 15944401

Subunits (3):
- Syce2 (synaptonemal complex central element protein 2): Synaptonemal complex central element protein 2
- Sycp1 (synaptonemal complex protein 1): Synaptonemal complex protein 1
- Syce1 (synaptonemal complex central element protein 1): Synaptonemal complex central element protein 1

Complex: Sycp1-Syce1-Syce2 complex
Completion of meiosis in mammals depends on the formation of the synaptonemal complex, a tripartite structure that physically links homologous chromosomes during prophase I. The function of the Sycp1-Syce1-Syce2 complex is not entirely clear, experiments suggest a role in synaptonemal-complex assembly, and perhaps also stability and recombination.
Functions: meiotic nuclear division; nucleus
